Hspb2 (MGI:MGI:1916503)
GO-CAM causal activity model. Organism: Mus musculus.

Annotated activities:
- Hspb2 acts causally upstream of or within somatic muscle development (results in development of skeletal musculature) [PMID 11687538]